MNXR120845: reaction in the MetaNetX namespace

Reaction: N,N'-dimethylurea + N-methyl urea + glyoxylate = 1,6,8-trimethylallantoate + H2O
Mass and charge balanced.
Compounds:
- N,N'-dimethylurea (MNXM12327; chebi:80472), C3H8N2O, charge 0, SMILES CNC(=O)NC
- N-methyl urea (MNXM12405; chebi:44383), C2H6N2O, charge 0, SMILES CNC(N)=O
- glyoxylate (MNXM69; chebi:36655), C2HO3, charge -1, SMILES O=CC(=O)[O-]
- 1,6,8-trimethylallantoate (MNXM164023; metacycM:CPD-18730), C7H13N4O4, charge -1, SMILES CNC(=O)NC(C(=O)[O-])N(C)C(=O)NC
- H2O (WATER; mnx:WATER), H2O, charge 0, SMILES [H]O[H]

The same reaction in each source database:
- MetaCyc RXN-17332: 1,6,8-trimethylallantoate + H2O => glyoxylate + N,N'-dimethylurea + N-methylurea
- ModelSEED rxn45412: H2O + 1,6,8-trimethylallantoate = Glyoxalate + Methylurea + 1,3-Dimethylurea
